# CIDEB
Organism: Homo sapiens
Identifier: Q9UHD4
Protein name: Lipid transferase CIDEB

Regulation collected from pathway and interaction resources:
1. CTCF (Transcriptional repressor CTCF) induces transcription of CIDEB [DoRothEA-A, JASPAR, ORegAnno, DoRothEA confidence A; PMID 22951020]
2. Binding partners, no direction known: CIDEB [BioGRID, HINT, HPRD, HuRI, IntAct; PMID 10837461, 12595532, 32296183]

Intercellular roles and location: intracellular